EC 2.5.1.155: phosphoglycerol geranylfarnesyltransferase

Other names: GFGP synthase
Class: Transferases (EC 2.-.-.-) > Transferring alkyl or aryl groups, other than methyl groups (EC 2.5.-.-) > Transferring alkyl or aryl groups, other than methyl groups (EC 2.5.1.-)
Reaction catalysed:
- sn-glycerol 1-phosphate + (2E,6E,10E,14E)-geranylfarnesyl diphosphate = sn-3-(O-farnesylgeranyl)glycerol 1-phosphate + diphosphate
Rhea reactions: sn-glycerol 1-phosphate + (2E,6E,10E,14E)-geranylfarnesyl diphosphate = sn-3-(O-farnesylgeranyl)glycerol 1-phosphate + diphosphate (RHEA:69184)
Comments:
- The enzyme, characterized from the archaeon Aeropyrum pernix, catalyzes the first pathway-specific step in the biosynthesis of the core membrane C25,C25-diether lipids in some archaea.
- It does not act on geranylgeranyl diphosphate. cf. EC 2.5.1.41.
